Ortholog: interleukin 11
KEGG ortholog K05417
Symbol: IL11

[Pathways]
- Cytokine-cytokine receptor interaction (map04060)
- JAK-STAT signaling pathway (map04630)
- Hematopoietic cell lineage (map04640)
- Rheumatoid arthritis (map05323)

[Functional classification]
- KEGG Orthology (KO) > Brite Hierarchies > Protein families: signaling and cellular processes > Cytokines and neuropeptides
- Cytokines and neuropeptides > Cytokines > Interleukins

[Genes in model organisms]
- Homo sapiens (human): IL11
- Mus musculus (house mouse): Il11
- Rattus norvegicus (rat): Il11
- Danio rerio (zebrafish): il11a

[Cross-references]
- GO: 0005142

[References]
- Paul SR et al. Molecular cloning of a cDNA encoding interleukin 11, a stromal cell-derived lymphopoietic and hematopoietic cytokine. Proc Natl Acad Sci U S A 87:7512-6 (1990) PMID:2145578
- White UA and Stephens JM. The gp130 receptor cytokine family: regulators of adipocyte development and function. Curr Pharm Des 17:340-6 (2011) doi:10.2174/138161211795164202
